tetrathiomolybdate
Bos taurus, Comparative Toxicogenomics Database, MeSH C020809

Tetrathiomolybdate results in increased expression of mRNA:
- CYP17A1 (PMID 16731777)

Tetrathiomolybdate analog results in decreased activity of protein:
- SOD1 (PMID 19323979)

Tetrathiomolybdate analog results in decreased expression of protein:
- SOD1 (PMID 19323979)
